(3R,6R)-6-hydroxy-3-isopropenylheptanoate (cpd22537) in ModelSEED biochemistry

formula C10H17O3, charge -1, mass 186.0; SMILES C=C(C)[C@H](CC[C@@H](C)O)CC(=O)[O-]; InChIKey NQYDFAGFKCSWGI-RKDXNWHRSA-M

Synonyms: (3R,6R)-6-hydroxy-3-(prop-1-en-2-yl)heptanoate; (3R,6R)-6-hydroxy-3-isopropenylheptanoate(1-)

MetaCyc CPD-10047; ChEBI 64225

Formed in:
- H2O + (4R,7R)-4-Isopropenyl-7-methyl-2-oxo-oxepanone => H+ + (3R,6R)-6-hydroxy-3-isopropenylheptanoate (rxn25539, EC 3.1.1.83)
- H2O + NADP + 2 H+ + 8-Oxogeranial <=> NADPH + (3R,6R)-6-hydroxy-3-isopropenylheptanoate (rxn36398, EC 1.2.1.5)
- H2O + NAD + 2 H+ + 8-Oxogeranial <=> NADH + (3R,6R)-6-hydroxy-3-isopropenylheptanoate (rxn36399, EC 1.2.1.5)
Consumed in:
- NAD + (3R,6R)-6-hydroxy-3-isopropenylheptanoate <=> NADH + H+ + (3R)-3-Isopropenyl-6-oxoheptanoate (rxn25547)